chloropicrin
Sus scrofa, Comparative Toxicogenomics Database, MeSH C100187

Effects on cell and tissue processes:
- chloropicrin results in decreased pyruvate dehydrogenase activity, in Heart (PMID 10561079)
